Organism: Pseudomonas aeruginosa PAO1
Location: Cytoplasmic
Specific function: DNA binding

Protein: probable transcriptional regulator (PA1290)